Reaction: 2-methylpropanoyl-CoA (MNXM1104531) + an oxidized electron-transfer flavoprotein (MNXM53428) = 2-methylpropenoyl-CoA (MNXM1104781) + a reduced electron-transfer flavoprotein (MNXM2229)
Not balanced or not checked.
Compounds:
- 2-methylpropanoyl-CoA (MNXM1104531; chebi:57338), C25H38N7O17P3S, charge -4, SMILES CC(C)C(=O)SCCNC(=O)CCNC(=O)[C@H](O)C(C)(C)COP(=O)([O-])OP(=O)([O-])OC[C@H]1O[C@@H](N2C=NC3=C2N=CN=C3N)[C@H](O)[C@@H]1OP(=O)([O-])[O-]
- an oxidized electron-transfer flavoprotein (MNXM53428; metacycM:ETF-Oxidized), C13H10N4O2*, charge -1, SMILES [*]CN1C2=CC(C)=C(C)C=C2N=C2C(=O)[N-]C(=O)N=C21
- 2-methylpropenoyl-CoA (MNXM1104781; chebi:62500), C25H36N7O17P3S, charge -4, SMILES C=C(C)C(=O)SCCNC(=O)CCNC(=O)[C@H](O)C(C)(C)COP(=O)([O-])OP(=O)([O-])OC[C@H]1O[C@@H](N2C=NC3=C2N=CN=C3N)[C@H](O)[C@@H]1OP(=O)([O-])[O-]
- a reduced electron-transfer flavoprotein (MNXM2229; metacycM:ETF-Reduced), C13H13N4O2*, charge 0, SMILES [*]CN1C2=C(C=C(C)C(C)=C2)NC2=C1NC(=O)NC2=O

The same reaction in each source database:
- MetaCyc: isobutanoyl-CoA + an oxidized electron-transfer flavoprotein + H+ => methylacrylyl-CoA + a reduced electron-transfer flavoprotein

Names: isobutyryl-CoA dehydrogenase; short-chain 2-methylacyl-CoA dehydrogenase
EC numbers: 1.3.8.5 (short-chain 2-methylacyl-CoA dehydrogenase)
Source identifiers: MetaCyc MEPROPCOA-FAD-RXN
MetaNetX MNXR152831
